PRMT2
Organism: Homo sapiens

Complexes listed under this subunit:
- PRMT2 homodimer complex: PRMT2 [CORUM; PMID 12039952]